Pathway: tetrahydrofolate interconversion
Organism: Streptococcus pyogenes serotype M49 (strain NZ131)

Class: One-carbon metabolism

Member: Bifunctional protein FolD, gene folD (Spy49_1158c), UniProt B5XM84, EC 1.5.1.5, 3.5.4.9
  (6R)-5,10-methylene-5,6,7,8-tetrahydrofolate + NADP(+) = (6R)-5,10-methenyltetrahydrofolate + NADPH [RHEA:22812]
  (6R)-5,10-methenyltetrahydrofolate + H2O = (6R)-10-formyltetrahydrofolate + H(+) [RHEA:23700]
  Function: Catalyzes the oxidation of 5,10-methylenetetrahydrofolate to 5,10-methenyltetrahydrofolate and then the hydrolysis of 5,10-methenyltetrahydrofolate to 10-formyltetrahydrofolate.
  Evidence for the pathway: by sequence model
Member: Serine hydroxymethyltransferase, gene glyA (Spy49_0898), UniProt B5XLJ2, EC 2.1.2.1
  (6R)-5,10-methylene-5,6,7,8-tetrahydrofolate + glycine + H2O = (6S)-5,6,7,8-tetrahydrofolate + L-serine [RHEA:15481]
  Cofactors: pyridoxal 5'-phosphate
  Location: Cytoplasm
  Evidence for the pathway: by sequence model
